Regulated entity: (6R)-5,10-methenyltetrahydrofolate
Type: small molecule
Organism: Homo sapiens
Identifier: CHEBI:57455

Curated causal relations that act on it:
1. MTHFD1 (C-1-tetrahydrofolate synthase, cytoplasmic) up-regulates the quantity of (6R)-5,10-methenyltetrahydrofolate (small molecule) by chemical modification.
  Evidence (PMID 18767138; in vitro): Methylenetetrahydrofolate dehydrogenase)methenyltetrahydrofolate cyclohydrolase)formyltetrahydrofolate synthetase (MTHFD1) is a trifunctional enzyme that interconverts tetrahydrofolate (THF) derivatives for nucleotide synthesis. The Arg653Gln substitution is located in the synthetase domain, which catalyzes the magnesium adenosine triphosphate (MgATP)-dependent production of formylTHF from THF and formate
2. MTHFD2 (Bifunctional methylenetetrahydrofolate dehydrogenase/cyclohydrolase, mitochondrial) up-regulates the quantity of (6R)-5,10-methenyltetrahydrofolate (small molecule) by chemical modification.
  Evidence (PMID 16100107; Homo sapiens): Magnesium and phosphate ions enable NAD binding to methylenetetrahydrofolate dehydrogenase-methenyltetrahydrofolate cyclohydrolase One of the enzymes in this pathway, the NAD-dependent methylenetetrahydrofolate dehydrogenase-methenyltetrahydrofolate cyclohydrolase (NMDMC),5 catalyzes the interconversion of 5,10-methylenetetrahydrofolate (methylene-THF) and 10-formyltetrahydrofolate (formyl-THF) in mammalian mitochondria.
3. MTHFD2L (Bifunctional methylenetetrahydrofolate dehydrogenase/cyclohydrolase 2, mitochondrial) up-regulates the quantity of (6R)-5,10-methenyltetrahydrofolate (small molecule) by chemical modification.
  Evidence (PMID 21163947; Rattus norvegicus): Conversion of these 1-carbon units to formate requires several folate-interconverting enzymes in mitochondria. The enzyme(s) responsible for conversion of 5,10-methylene-tetrahydrofolate (CH(2)-THF) to 10-formyl-THF in adult mammalian mitochondria are currently unknown. A new mitochondrial CH(2)-THF dehydrogenase isozyme, encoded by the MTHFD2L gene, has now been identified.
4. (6R)-5,10-methylenetetrahydrofolate(2-) (small molecule) up-regulates the quantity of (6R)-5,10-methenyltetrahydrofolate (small molecule) as its precursor.
  Evidence (PMID 18767138; Homo sapiens): Methylenetetrahydrofolate dehydrogenase)methenyltetrahydrofolate cyclohydrolase)formyltetrahydrofolate synthetase (MTHFD1) is a trifunctional enzyme that interconverts tetrahydrofolate (THF) derivatives for nucleotide synthesis. The Arg653Gln substitution is located in the synthetase domain, which catalyzes the magnesium adenosine triphosphate (MgATP)-dependent production of formylTHF from THF and formate